Transport systems of one family in the Transporter Classification Database (β-Barrel Porins).

Non-specific FomA porin precursor (Kleivdal et al. 1995). The N-terminal region is periplasmic while the C-terminus is a 14 stranded β-barrel (Puntervoll et al. 2002). The β-barrel may have a tilt angle of 45° relative to the barrel axis (Anbazhagan et al., 2008). FomA is fusogenic (Pszon-Bartosz et al., 2011). Its unique solute transport activity with size exclusion limit has been described (Kattner et al. 2015). FomA is a voltage-dependent porin, predicted to form a 14 stranded beta-barrel. It folds in a range of model membranes of very different phospholipid compositions. A study on FomA folding into lipid bilayers indicated the presence of parallel folding pathways for OMPs with larger transmembrane beta-barrels (Kleinschmidt 2006).
  Example: FomA of Fusobacterium nucleatum (Q47905) [Fusobacteria]
  Substrates: molecule
  Protein: Q47905 - FomA - Fusobacterium nucleatum subsp - 1 TMS - Cell outer membrane / Multi-pass membrane protein
  PMIDs: 8041356

Putative porin
  Example: Putative porin of Providencia rustigianii [γ-Proteobacteria]
  Substrates: molecule
  Protein: D1P603 - Putative uncharacterized protein - Providencia rustigianii DSM 4541

Putative porin
  Example: Putative porin of Ilyobacter polytropus [Fusobacteria]
  Substrates: molecule
  Protein: E3H7R5 - Putative uncharacterized protein - Ilyobacter polytropus (strain DSM 2926 / CuHBu1) - 1 TMS

FomA homologue of 294 aas
  Example: FomA homologue of Ilyobacter polytropus [Fusobacteria]
  Substrates: molecule
  Protein: E3HAM6 - Uncharacterized protein - Ilyobacter polytropus (strain DSM 2926 / CuHBu1) - 1 TMS

Together, these records describe The Fusobacterial Outer Membrane Porin (FomP) Family (TC 1.B.32).